# Mis;O;T
Organism: Homo sapiens
Source: CancerGeneCensus, mutation type

Members (6):
- BRAF, CTNNB1, JAK2, NOTCH1, PDGFRA, STAT5B